Dichlorvos
Blattella germanica, Comparative Toxicogenomics Database, MeSH D004006

Dichlorvos results in decreased activity of protein:
- ACHE (PMID 21268698)
